Published model iRS1597: Limonene and pinene degradation
Organism: Arabidopsis thaliana
14 reactions and 84 genes.
The model file names no subsystems; reactions are grouped by the subsystem or pathway that their identifiers have in BiGG, VMH, KEGG or MetaCyc, so a group may be only a fragment of its pathway.

1. Aldehyde:NAD+ oxidoreductase
   H2O + NAD+ + Perillyl aldehyde -> NADH + 2 H+ + Perillic acid  (cytoplasm)
   Genes: ALDH7B4 [AT1G54100]

2. perillic acid:CoA ligase (ADP-forming)
   ATP + 2 CoA + 2 Perillic acid <-> H2O + ADP + Orthophosphate + 2 Perillyl-CoA  (cytoplasm)
   Genes: OPCL1 [AT1G20510]

3. perillic acid:CoA ligase (AMP-forming)
   ATP + 2 CoA + 2 Perillic acid <-> H2O + Diphosphate + AMP + 2 Perillyl-CoA  (cytoplasm)
   Genes: OPCL1 [AT1G20510]

4. 2-hydroxy-4-isopropenylcyclohexane-1-carboxyl-CoA hydro-lyase
   H2O + Perillyl-CoA <-> 2-Hydroxy-4-isopropenylcyclohexane-1-carboxyl-CoA  (cytoplasm)
   Genes: AT2G22230

5. R06370_c
   Hydrogen-acceptor + 2-Hydroxy-4-isopropenylcyclohexane-1-carboxyl-CoA -> Hydrogen-donor + 4-Isopropenyl-2-oxy-cyclohexanecarboxyl-CoA  (cytoplasm)
   Genes: AT1G18270 or (AT3G03330 and IBR1 [AT4G05530])

6. alpha-Pinene dehydrogenase
   Hydrogen-donor + alpha-Pinene -> H2O + Hydrogen-acceptor + Myrtenol  (cytoplasm)
   Genes: (CYP78A8 [AT1G01190] or CYP86A4 [AT1G01600] or CYP77B1 [AT1G11600] or CYP71A18 [AT1G11610] or CYP71B28 [AT1G13090] or CYP71B29 [AT1G13100] or CYP78A5 [AT1G13710] or CYP71A12 [AT2G30750] or CYP90D1 [AT3G13730] or CYP71B16 [AT3G26150] or CYP71B17 [AT3G26160] or CYP71B19 [AT3G26170] or CYP71B21 [AT3G26190] or CYP71B22 [AT3G26200] or CYP71B23 [AT3G26210] or CYP71B3 [AT3G26220] or CYP71B24 [AT3G26230] or CYP71B25 [AT3G26270] or CYP71B4 [AT3G26280] or CYP71B26 [AT3G26290] or CYP71B34 [AT3G26300] or CYP71B35 [AT3G26310] or CYP71B36 [AT3G26320] or PAD3 [AT3G26830] or BR6OX2 [AT3G30180] or CYP71B38 [AT3G44250] or CYP76G1 [AT3G52970] or CYP71B5 [AT3G53280] or CYP71B30P [AT3G53290] or CYP71B31 [AT3G53300] or CYP94D2 [AT3G56630] or CYP71A19 [AT4G13290] or CYP71A20 [AT4G13310] or CYP705A2 [AT4G15350] or CYP705A3 [AT4G15360] or CYP82C4 [AT4G31940] or CYP81H1 [AT4G37310] or CYP81D5 [AT4G37320] or CYP81D4 [AT4G37330] or CYP81D3 [AT4G37340] or CYP81D2 [AT4G37360] or CYP81D8 [AT4G37370] or CYP81F3 [AT4G37400] or CYP81F4 [AT4G37410] or CYP91A2 [AT4G37430] or CYP77A9 [AT5G04630] or CYP77A4 [AT5G04660] or CPD [AT5G05690] or CYP78A7 [AT5G09970] or CYP86B1 [AT5G23190] or CYP71A15 [AT5G24950] or CYP71A14 [AT5G24960] or CYP71B11 [AT5G25120] or CYP71B12 [AT5G25130] or CYP71B13 [AT5G25140] or CYP71B14 [AT5G25180] or CYP81D1 [AT5G36220] or BR6OX1 [AT5G38970] or CYP71A16 [AT5G42590] or CYP96A4 [AT5G52320] or CYP81F2 [AT5G57220] or CYP71B10 [AT5G57260] or CYP86A1 [AT5G58860]) or LYC [AT3G10230] or BT2 [AT3G48360] or DES-1-LIKE [AT4G04930] or FAH1 [AT4G36220] or ROT3 [AT4G36380] or CYP84A4 [AT5G04330] or BR6OX1 [AT5G38970] or LUT2 [AT5G57030]

7. Myrtenol dehydrogenase
   Oxygen + Hydrogen-acceptor + Myrtenol -> 2 H2O + Hydrogen-donor + Myrtenal  (cytoplasm)
   Genes: AT1G18270 or (AT3G03330 and IBR1 [AT4G05530])

8. Pinocarveol dehydrogenase
   Pinocarvone -> Pinocarveol  (cytoplasm)
   Genes: AT1G18270 or (AT3G03330 and IBR1 [AT4G05530])

9. alpha-Pinene monooxygenase
   H2O + Pinocarveol -> Oxygen + alpha-Pinene  (cytoplasm)
   Genes: (CYP78A8 [AT1G01190] or CYP86A4 [AT1G01600] or CYP77B1 [AT1G11600] or CYP71A18 [AT1G11610] or CYP71B28 [AT1G13090] or CYP71B29 [AT1G13100] or CYP78A5 [AT1G13710] or CYP71A12 [AT2G30750] or CYP90D1 [AT3G13730] or CYP71B16 [AT3G26150] or CYP71B17 [AT3G26160] or CYP71B19 [AT3G26170] or CYP71B21 [AT3G26190] or CYP71B22 [AT3G26200] or CYP71B23 [AT3G26210] or CYP71B3 [AT3G26220] or CYP71B24 [AT3G26230] or CYP71B25 [AT3G26270] or CYP71B4 [AT3G26280] or CYP71B26 [AT3G26290] or CYP71B34 [AT3G26300] or CYP71B35 [AT3G26310] or CYP71B36 [AT3G26320] or PAD3 [AT3G26830] or BR6OX2 [AT3G30180] or CYP71B38 [AT3G44250] or CYP76G1 [AT3G52970] or CYP71B5 [AT3G53280] or CYP71B30P [AT3G53290] or CYP71B31 [AT3G53300] or CYP94D2 [AT3G56630] or CYP71A19 [AT4G13290] or CYP71A20 [AT4G13310] or CYP705A2 [AT4G15350] or CYP705A3 [AT4G15360] or CYP82C4 [AT4G31940] or CYP81H1 [AT4G37310] or CYP81D5 [AT4G37320] or CYP81D4 [AT4G37330] or CYP81D3 [AT4G37340] or CYP81D2 [AT4G37360] or CYP81D8 [AT4G37370] or CYP81F3 [AT4G37400] or CYP81F4 [AT4G37410] or CYP91A2 [AT4G37430] or CYP77A9 [AT5G04630] or CYP77A4 [AT5G04660] or CPD [AT5G05690] or CYP78A7 [AT5G09970] or CYP86B1 [AT5G23190] or CYP71A15 [AT5G24950] or CYP71A14 [AT5G24960] or CYP71B11 [AT5G25120] or CYP71B12 [AT5G25130] or CYP71B13 [AT5G25140] or CYP71B14 [AT5G25180] or CYP81D1 [AT5G36220] or BR6OX1 [AT5G38970] or CYP71A16 [AT5G42590] or CYP96A4 [AT5G52320] or CYP81F2 [AT5G57220] or CYP71B10 [AT5G57260] or CYP86A1 [AT5G58860]) or LYC [AT3G10230] or BT2 [AT3G48360] or DES-1-LIKE [AT4G04930] or FAH1 [AT4G36220] or ROT3 [AT4G36380] or CYP84A4 [AT5G04330] or BR6OX1 [AT5G38970] or LUT2 [AT5G57030]

10. cis-2-Methyl-5-isopropylhexa-2,5-dienoyl-CoA hydro-lyase
   H2O + cis-2-Methyl-5-isopropylhexa-2,5-dienoyl-CoA -> 3-Hydroxy-2,6-dimethyl-5-methylene-heptanoyl-CoA  (cytoplasm)
   Genes: (MFP2 [AT3G06860] and AIM1 [AT4G29010]) or ECHIA [AT4G16210] or AT4G16800

11. trans-2-Methyl-5-isopropylhexa-2,5-dienoyl-CoA hydro-lyase
   H2O + trans-2-Methyl-5-isopropylhexa-2,5-dienoyl-CoA -> 3-Hydroxy-2,6-dimethyl-5-methylene-heptanoyl-CoA  (cytoplasm)
   Genes: (MFP2 [AT3G06860] and AIM1 [AT4G29010]) or ECHIA [AT4G16210] or AT4G16800

12. 3-Isopropylbut-3-enoyl-CoA thioesterase
   CoA + H+ + 3-Isopropylbut-3-enoic acid -> H2O + 3-Isopropylbut-3-enoyl-CoA  (cytoplasm)
   Genes: FATB [AT1G08510] or FaTA [AT3G25110] or AT4G00520

13. 2,6-Dimethyl-5-methylene-3-oxo-heptanoyl-CoA C-acetyltransferase
   Propanoyl-CoA + 3-Isopropylbut-3-enoyl-CoA -> CoA + 2,6-Dimethyl-5-methylene-3-oxo-heptanoyl-CoA  (cytoplasm)
   Genes: CTF7 [AT4G31400]

14. 3-Hydroxy-2,6-dimethyl-5-methylene-heptanoyl-CoA dehydrogenase
   NADH + H+ + 2,6-Dimethyl-5-methylene-3-oxo-heptanoyl-CoA -> NAD+ + 3-Hydroxy-2,6-dimethyl-5-methylene-heptanoyl-CoA  (cytoplasm)
   Genes: AT1G18270 or (AT3G03330 and IBR1 [AT4G05530])